Relations of Homo sapiens FAM200A in Comparative Toxicogenomics Database, through Pathway Commons
Pathway Commons computed the links between genes from records about chemicals. Many just mean that two genes share a chemical or a treatment in the cited papers.

FAM200A has its expression controlled by NOG [PMID 27188386].
FAM200A is affected by Lactic Acid [PMID 30851411]; N(alpha)-methyl-L-tryptophan [PMID 31054353]; cisplatin [PMID 27392435]; copper(II) sulfate [PMID 19549813]; cyclosporin A [PMID 25562108, 27989131]; dorsomorphin [PMID 27188386]; doxorubicin [PMID 29803840]; iron dichloride [PMID 35984750]; leflunomide [PMID 28988120]; paracetamol [PMID 26690555]; rifampicin [PMID 24552687]; valproic acid [PMID 23179753, 27188386, 29154799].